ADAM9 (Homo sapiens): relations recorded in Comparative Toxicogenomics Database
Pathway Commons computed the links between genes from records about chemicals. Many just mean that two genes share a chemical or a treatment in the cited papers.

ADAM9 has its expression controlled by AR [PMID 17342749]; CAT [PMID 17018608, 17342749]; NOG [PMID 27188386].
ADAM9 is affected by 17beta-hydroxy-5alpha-androstan-3-one [PMID 29581250]; Copper [PMID 24690739]; FR900359 [PMID 37730182]; Lactic Acid [PMID 30851411]; N-methyl-4-phenylpyridinium [PMID 24810058]; Resveratrol [PMID 18089832, 23557933]; Rosiglitazone [PMID 20847119]; Silver [PMID 26551752]; T-2 toxin [PMID 34581912]; acrylamide [PMID 32763439]; actinomycin D [PMID 17018608]; aflatoxin B1 [PMID 27153756]; all-trans-retinoic acid [PMID 19476501, 21934132]; aluminium sulfate (anhydrous) [PMID 15961160]; aristolochic acid A [PMID 33212167]; atrazine [PMID 22378314]; benzo[a]pyrene [PMID 22228805, 26238291]; bicalutamide [PMID 17342749]; bisphenol A [PMID 21786754, 30903817, 32145629]; cannabidiol [PMID 28025562]; carbamazepine [PMID 25979313]; copper(II) sulfate [PMID 19549813]; cycloheximide [PMID 17018608]; cyclosporin A [PMID 25562108]; disulfiram [PMID 24690739].
ADAM9 is affected by dorsomorphin [PMID 27188386]; ebselen [PMID 17018608]; fulvestrant [PMID 31601247]; hydrogen peroxide [PMID 17018608, 17342749, 23410634]; ivermectin [PMID 32959892]; lead(0) [PMID 22313790, 28903495]; menadione [PMID 23410634]; mercury dibromide [PMID 26272509, 27188386]; methyl methanesulfonate [PMID 23649840, 26011545]; methylmercury chloride [PMID 28001369]; perfluorooctane-1-sulfonic acid [PMID 27153767]; phenylmercury acetate [PMID 26272509, 27188386]; phorbol 12,13-dibutanoate [PMID 19476501]; pioglitazone [PMID 20847119]; progesterone [PMID 21795739]; quercetin [PMID 21632981]; silicon dioxide [PMID 23806026]; sulindac sulfide [PMID 16184548]; tamoxifen [PMID 14699072, 17555576]; tert-butyl hydroperoxide [PMID 20847119, 23410634]; troglitazone [PMID 20847119]; valproic acid [PMID 23179753, 27188386]; vorinostat [PMID 27188386].